Regulated operon: ywjA
Organism: Bacillus subtilis 168
Source: DBTBS 4.1

Genes
Genes Synonyms Direction Genome position Function COG ID
ywjA
- 3819754..3821481 COG1132V

Operon evidence: Genome analysis
Reference: Baichoo N, et al. (2002)

Promoters

Binding factor Regulation Location Absolute position Binding seq.(cis-element) Experimental evidence
Fur Negative ND 3821494..3821543 CAGCCCGTGTATAGTATAATTGAGAAATATTATCAGTTATTTATACATTG Baichoo N, et al. (2002): FT

Terminator

No Data
